mraZ regulon
Escherichia coli K-12 MG1655, CoryneRegNet 7

Regulator gene: b0081, DNA-binding transcriptional repressor MraZ

Repressed targets (17):
Operon starting at b0081
  - murC (b0091), UDP-N-acetylmuramate--L-alanine ligase: experimental (RegulonDB)
  - murE (b0085), UDP-N-acetylmuramoyl-L-alanyl-D-glutamate--2,6-diaminopimelate ligase: experimental (RegulonDB)
  - ftsZ (b0095), cell division protein FtsZ: experimental (RegulonDB)
  - murF (b0086), UDP-N-acetylmuramoyl-tripeptide--D-alanyl-D-alanine ligase: experimental (RegulonDB)
  - ftsQ (b0093), cell division protein FtsQ: experimental (RegulonDB)
  - ftsW (b0089), peptidoglycan glycosyltransferase FtsW: experimental (RegulonDB)
  - mraY (b0087), phospho-N-acetylmuramoyl-pentapeptide-transferase: experimental (RegulonDB)
  - murG (b0090), N-acetylglucosaminyl transferase: experimental (RegulonDB)
  - murD (b0088), UDP-N-acetylmuramoyl-L-alanine--D-glutamate ligase: experimental (RegulonDB)
  - ftsI (b0084), peptidoglycan DD-transpeptidase FtsI: experimental (RegulonDB)
  - rsmH (b0082), 16S rRNA m(4)C1402 methyltransferase: experimental (RegulonDB)
  - mraZ (b0081), DNA-binding transcriptional repressor MraZ: site TGGGA and TGGGG, experimental (RegulonDB)
  - ftsL (b0083), cell division protein FtsL: experimental (RegulonDB)
  - lpxC (b0096), UDP-3-O-acyl-N-acetylglucosamine deacetylase: experimental (RegulonDB)
  - ftsA (b0094), cell division protein FtsA: experimental (RegulonDB)
  - ddlB (b0092), D-alanine--D-alanine ligase B: experimental (RegulonDB)
Operon starting at b3743
  - mioC (b3742), flavoprotein MioC: site TGGGA and TGGAA, experimental (RegulonDB)
